Subunit: YTHDC1
Organism: Homo sapiens

Complexes listed under this subunit:
- YTHDC1 x2 [PDB; PDB:8q2u, PDB:8q2r, PDB:4r3h, PDB:7p87, PDB:8q3a, PDB:8q4v, PDB:6we9, PDB:8q33]